violacein synthase
Rhea reaction RHEA:49740

Enzyme classification: EC 1.14.13.224, violacein synthase
Equation: protodeoxyviolaceinate + NADPH + 2 O2 + 2 H(+) = deoxyviolacein + CO2 + NADP(+) + 2 H2O
Left side:
- protodeoxyviolaceinate: CHEBI:90907; formula C21H14N3O2, charge -1; SMILES O=C([O-])c1[nH]c(-c2c[nH]c3ccccc23)cc1-c1c[nH]c2ccccc12
- NADPH [NADPH(4−)]: CHEBI:57783; formula C21H26N7O17P3, charge -4; SMILES NC(=O)C1=CN([C@@H]2O[C@H](COP(=O)([O-])OP(=O)([O-])OC[C@H]3O[C@@H](n4cnc5c(N)ncnc54)[C@H](OP(=O)([O-])[O-])[C@@H]3O)[C@@H](O)[C@H]2O)C=CC1
- 2 x O2 [dioxygen]: CHEBI:15379; formula O2, charge 0; SMILES O=O
- 2 x H(+) [hydron]: CHEBI:15378; formula H, charge 1; SMILES [H+]
Right side:
- deoxyviolacein: CHEBI:131915; formula C20H13N3O2, charge 0; SMILES O=C1NC(c2c[nH]c3ccccc23)=C/C1=C1\C(=O)Nc2ccccc21
- CO2 [carbon dioxide]: CHEBI:16526; formula CO2, charge 0; SMILES O=C=O
- NADP(+) [NADP(3−)]: CHEBI:58349; formula C21H25N7O17P3, charge -3; SMILES NC(=O)c1ccc[n+]([C@@H]2O[C@H](COP(=O)([O-])OP(=O)([O-])OC[C@H]3O[C@@H](n4cnc5c(N)ncnc54)[C@H](OP(=O)([O-])[O-])[C@@H]3O)[C@@H](O)[C@H]2O)c1
- 2 x H2O [water]: CHEBI:15377; formula H2O, charge 0; SMILES O
Reaction SMILES (left to right): O=C([O-])C1=C(C2=CNC3=C2C=CC=C3)C=C(C2=CNC3=C2C=CC=C3)N1.NC(=O)C1=CN([C@@H]2O[C@H](COP(=O)([O-])OP(=O)([O-])OC[C@H]3O[C@@H](N4C=NC5=C4N=CN=C5N)[C@H](OP(=O)([O-])[O-])[C@@H]3O)[C@@H](O)[C@H]2O)C=CC1.O=O.O=O.[H+].[H+]>>O=C1NC(C2=CNC3=CC=CC=C32)=C/C1=C1\C(=O)NC2=CC=CC=C21.O=C=O.NC(=O)C1=CC=C[N+]([C@@H]2O[C@H](COP(=O)([O-])OP(=O)([O-])OC[C@H]3O[C@@H](N4C=NC5=C4N=CN=C5N)[C@H](OP(=O)([O-])[O-])[C@@H]3O)[C@@H](O)[C@H]2O)=C1.[H]O[H].[H]O[H]
Status: approved, chemically balanced.
Comment: Multi-step reaction: RHEA:49116 and RHEA:49744.

Literature: PMID:21779844, PMID:17176066, PMID:17925955
